MNXR188519: Noradrenaline N-methyltransferase

Reaction: S-adenosyl-L-homocysteine (MNXM1102167) + H(+) (MNXM1) + (R)-adrenaline (MNXM31772) = S-adenosyl-L-methionine (MNXM1363767) + (R)-noradrenaline (MNXM31869)
Mass and charge balanced.
Compounds:
- S-adenosyl-L-homocysteine (MNXM1102167; chebi:57856), C14H20N6O5S, charge 0, SMILES NC1=NC=NC2=C1N=CN2[C@@H]1O[C@H](CSCC[C@H]([NH3+])C(=O)[O-])[C@@H](O)[C@H]1O
- H(+) (MNXM1; mnx:PROTON), H, charge 1, SMILES [H+]
- (R)-adrenaline (MNXM31772; chebi:71406), C9H14NO3, charge 1, SMILES C[NH2+]C[C@H](O)C1=CC=C(O)C(O)=C1
- S-adenosyl-L-methionine (MNXM1363767; chebi:59789), C15H23N6O5S, charge 1, SMILES C[S+](CC[C@H]([NH3+])C(=O)[O-])C[C@H]1O[C@@H](N2C=NC3=C2N=CN=C3N)[C@H](O)[C@@H]1O
- (R)-noradrenaline (MNXM31869; chebi:72587), C8H12NO3, charge 1, SMILES [NH3+]C[C@H](O)C1=CC=C(O)C(O)=C1
EC numbers: 2.1.1.28 (phenylethanolamine N-methyltransferase)

The same reaction in each source database:
- BiGG NORANMT (Noradrenaline N-methyltransferase): S-Adenosyl-L-homocysteine + H+ + Adrenaline = S-Adenosyl-L-methionine + Norepinephrine
- KEGG R02533 (S-adenosyl-L-methionine:phenylethanolamine N-methyltransferase): S-Adenosyl-L-methionine + L-Noradrenaline <=> S-Adenosyl-L-homocysteine + L-Adrenaline
- MetaCyc RXN66-241: S-adenosyl-L-methionine + (R)-noradrenaline => H+ + S-adenosyl-L-homocysteine + (R)-adrenaline
- Rhea 25269: (R)-noradrenaline + S-adenosyl-L-methionine = (R)-adrenaline + S-adenosyl-L-homocysteine + H(+)
- ModelSEED rxn01837 (S-Adenosyl-L-methionine:phenylethanolamine N-methyltransferase; R02533): S-Adenosyl-L-methionine + Arterenol = S-Adenosyl-homocysteine + H+ + L-Adrenaline
- VMH NORANMT: S-Adenosyl-L-methionine + Norepinephrine => h + S-Adenosyl-L-homocysteine + Adrenaline
